Compound: (Sulfonamide-N)(L-isoleucyl)altemicidin
KEGG compound C22995
Also called: SB-203207; 4-(Aminocarbonyl)-7-[[(2-amino-3-methylpentanoyl)aminosulphonyl]acetamido]-2,4a,5,6,7,7a-hexahydro-6-hydroxy-2-methyl-1H-2- pyrindine-7-carboxylate

[Properties]
- Formula: C19H31N5O8S
- Exact mass: 489.1893
- Mol weight: 489.55

[Reactions]
- (3R)-3-Methyl-L-phenylalanyl-[peptidyl carrier-protein] + (Sulfonamide-N)(L-isoleucyl)altemicidin <=> Peptidyl-carrier protein + SB-203208 (R13433, EC 2.3.2.38)
- L-Isoleucyl-tRNA(Ile) + Altemicidin <=> tRNA(Ile) + (Sulfonamide-N)(L-isoleucyl)altemicidin (R13434, EC 2.3.2.39)

[Cross-references]
- PubChem: 505028101
